epiallopregnanolone sulfate
Homo sapiens, Comparative Toxicogenomics Database, MeSH C579439

Interactions in context:
- epiallopregnanolone sulfate binds to and results in decreased activity of NR1H4 protein (PMID 22961653)
- epiallopregnanolone sulfate inhibits the reaction [NR1H4 protein results in increased export of Taurocholic Acid] (PMID 22961653)
